P2RY12 (purinergic receptor P2Y, G-protein coupled, 12)
Signalling relations curated in SPIKE. Organism: Homo sapiens.

- Member of: Rhodopsin-delta (family)